# Ptges3, prostaglandin E synthase 3 (cytosolic) (Rattus norvegicus)

Lipid-related gene in the LIPID MAPS Proteome Database (LMP013491). Gene ID 362809. UniProt P83868.

Synonyms: RGD1561913;
Alternate names: prostaglandin E synthase 3; cPGES; hsp90 co-chaperone; prostaglandin-E synthase 3; telomerase-binding protein p23; progesterone receptor complex p23; cytosolic prostaglandin E2 synthase; ptges3 {ECO:0000250 UniProtKB:Q15185};
Map Location: 7q11
EC Number: 5.3.99.3
Catalytic Activity: (5Z,13E)-(15S)-9-alpha,11-alpha-epidioxy-15- hydroxyprosta-5,13-dienoate = (5Z,13E)-(15S)-11-alpha,15- dihydroxy-9-oxoprosta-5,13-dienoate
Function: Cytosolic prostaglandin synthase that catalyzes the oxidoreduction of prostaglandin endoperoxide H2 (PGH2) to prostaglandin E2 (PGE2) (PubMed:10922363). Molecular chaperone that localizes to genomic response elements in a hormone-dependent manner and disrupts receptor-mediated transcriptional activation, by promoting disassembly of transcriptional regulatory complexes. Facilitates HIF alpha proteins hydroxylation via interaction with EGLN1/PHD2, leading to recruit EGLN1/PHD2 to the HSP90 pathway (By similarity). {ECO:0000250 UniProtKB:Q15185, ECO:0000269 PubMed:10922363}.
Induction: In brain, by LPS
Pathway: Lipid metabolism; prostaglandin biosynthesis
Similarity: Belongs to the p23/wos2 family
Similarity: Contains 1 CS domain. {ECO:0000255 PROSITE- ProRule:PRU00547}.
Subcellular Location: Cytoplasm .
Subunit: Binds to the progesterone receptor. Interacts with TERT; the interaction, together with HSP90AA1, is required for correct assembly and stabilization of the telomerase holoenzyme complex. Interacts (via PXLE motif) with EGLN1/PHD2, recruiting EGLN1/PHD2 to the HSP90 pathway to facilitate HIF alpha proteins hydroxylation
Tissue Specificity: Widely expressed with highest levels in testis
KEGG pathways: Arachidonic acid metabolism; Metabolic pathways
GO function: Hsp90 protein binding (IDA); enzyme binding (IPI); p53 binding (IDA); prostaglandin-E synthase activity (ISS); unfolded protein binding (ISS)
GO process: negative regulation of cell death (IMP); positive regulation of gene expression (IMP); prostaglandin biosynthetic process (ISS); prostaglandin metabolic process (IMP); sensory perception of pain (IMP)
GO component: actin filament (IDA); intracellular membrane-bounded organelle (IDA); neuron projection (IDA); neuronal cell body (IDA); perinuclear region of cytoplasm (IDA); protein complex (IDA)
Domains: CS domain; HSP20-like chaperone